8 reactions in ModelSEED biochemistry, ordered through shared intermediates.

1. rxn09320 | ATP:3'-dephospho-CoA 5-triphosphoribosyltransferase | ATP + Dephospho-CoA <=> Adenine + 2'-(5''-triphosphoribosyl)-3'-dephospho-CoA | EC 2.4.2.52, 2.7.8.25
2. rxn17711 | holo-ACP synthase (ambiguous) | 2'-(5''-triphosphoribosyl)-3'-dephospho-CoA + APO-CITRATE-LYASE <=> PPi + HOLO-CITRATE-LYASE | EC 2.7.7.61
3. rxn43548 | unnamed reaction | S-Acetylphosphopantetheine + HOLO-CITRATE-LYASE <=> Phosphopantetheine + CITRATE-LYASE | EC 2.3.1.49
4. rxn19314 | [citrate-(pro-3S)-lyase](acetyl-form) hydrolase | 6 H2O + CITRATE-LYASE <=> 6 Acetate + DEACETYL-CITRATE-LYASE | EC 3.1.2.16
5. rxn17476 | deacetyl-[citrate-(pro-3S)-lyase] acetyltransferase | S-Acetylphosphopantetheine + DEACETYL-CITRATE-LYASE <=> Phosphopantetheine + CITRATE-LYASE | EC 2.3.1.49
6. rxn47457 | unnamed reaction | H2O + CITRATE-LYASE <=> Acetate + H+ | EC 3.1.2.16
7. rxn19313 | acetate:citrate-(pro-3S)-lyase(thiol-form) ligase (AMP-forming) | ATP + Acetate + DEACETYL-CITRATE-LYASE <=> PPi + AMP + CITRATE-LYASE | EC 6.2.1.22
8. rxn48418 | unnamed reaction | ATP + Acetate + HOLO-CITRATE-LYASE <=> PPi + AMP + CITRATE-LYASE | EC 6.2.1.22

Name of this MetaCyc pathway: citrate lyase activation
Classes: Cofactor, Prosthetic Group, Electron Carrier, and Vitamin Biosynthesis